Caption: A) Synthetic pathway used to prepare six photoacid copolymers by either a direct RAFT polymerization (AIBN, CPDB, 1,4‐dioxane or bulk, 70 °C) of the respective functional comonomers followed by a deprotection step (2a), or through a post‐polymerization modification using an activated ester copolymer (P(MEO9MA‐ co ‐FMA)) and the respective functional amines (2b). B) Overall monomer conversion versus time plot for tNMA, tNMAm, tNOeMA, tVN, and FMA, copolymerized with MEO9MA. C) The corresponding Mn versus time plot. D) SEC elution traces at different reaction times during the synthesis of P(MEO9MAx‐ co ‐ tNMAy).
Paper: Polymeric Photoacids Based on Naphthols—Design Criteria, Photostability, and Light‐Mediated Release. Felix Wendler, et al. Chemistry. 2020 Feb 21;26(11):2365-2379. PMC7064900, F1
Pathway figure: Polymeric Photoacids Based on Naphthols—Design Criteria, Photostability, and Light‐Mediated Release
